Regulator: HACD
Type: protein family
Organism: Homo sapiens
Identifier: SIGNOR-PF86
Members: HACD1, HACD4, HACD2, HACD3

Targets:
- HACD (protein family) up-regulates the activity of ELOVL (protein family) by binding. PMID 18554506
- HACD (protein family) up-regulates the activity of FASN by chemical activation. PMID 18554506
- HACD (protein family) up-regulates the quantity of very long-chain 2,3-trans-enoyl CoA(4-) (small molecule) by chemical modification. PMID 18554507
- HACD (protein family) down-regulates the quantity of very long-chain (R)-3-hydroxyacyl-CoA(4-) (small molecule) by chemical modification. PMID 18554507